WRN-LIGASE III
Signalling relations curated in SPIKE. Organism: Homo sapiens.
BLOOD, 15 AUGUST 2008 VOLUME 112, NUMBER 4 1413 an error-prone backup NHEJ pathway involving DNAligase III and WRN.

Complex with members: WRN, LIG3